Type: complex
Organism: Homo sapiens

Targets:
[this complex] increases the expression of CCL2 (indirect). PMID 32283152
[this complex] increases the expression of CCL7 (indirect). PMID 32283152
[this complex] up-regulates Macrophage_activation (phenotype) (indirect). PMID 32283152
[this complex] up-regulates the activity of JAK1 by binding. PMID 15120645
[this complex] up-regulates the activity of PI3K (complex) by binding. PMID 21631354
[this complex] up-regulates the activity of TYK2 by binding. PMID 15120645

Regulator: IFNAR
Identifier: SIGNOR-C243
Members: IFNAR1, IFNAR2